Disturbed, cortical architecture
Key event 2114, AOP-Wiki

Level of organisation: Organ

Part of:
- Binding to the extracellular protein laminin leading to decreased cognitive function (AOP 486, as key event)